Relations of Homo sapiens Alpha-Linolenyl carnitine in Recon X, through Pathway Commons
The pairs below are inferred automatically from reactions and complexes. Any citations are for those, not for the pair itself.

Alpha-Linolenyl carnitine is produced from (R)-carnitine; alpha-linolenoyl-CoA.
Alpha-Linolenyl carnitine is used to produce (R)-carnitine; alpha-linolenoyl-CoA.
Alpha-Linolenyl carnitine reacts with coenzyme A(4-).